Reaction: 2 a reduced TorC protein (MNXM1089863) + 3 H(+) (MNXM1) + trimethylamine N-oxide (MNXM736072) = 2 an oxidized TorC protein (MNXM1089867) + trimethylamine (MNXM1094294) + H2O (WATER)
Mass and charge balanced.
Compounds:
- a reduced TorC protein (MNXM1089863; metacycM:a-reduced-TorC-protein), C34H32FeN4O4S2*2, charge -2, SMILES [*]SC(C)C1=C(C)C2=CC3=C(C(C)S[*])C(C)=C4C=C5C(C)=C(CCC(=O)[O-])C6=[N+]5[Fe-2]5(N7C(=CC1=[N+]25)C(C)=C(CCC(=O)[O-])C7=C6)N43
- H(+) (MNXM1; mnx:PROTON), H, charge 1, SMILES [H+]
- trimethylamine N-oxide (MNXM736072; chebi:15724), C3H9NO, charge 0, SMILES C[N+](C)(C)[O-]
- an oxidized TorC protein (MNXM1089867; metacycM:an-oxidized-TorC-protein), C34H32FeN4O4S2*2, charge -1, SMILES [*]SC(C)C1=C(C)C2=CC3=C(C(C)S[*])C(C)=C4C=C5C(C)=C(CCC(=O)[O-])C6=[N+]5[Fe-]5(N7C(=CC1=[N+]25)C(C)=C(CCC(=O)[O-])C7=C6)N43
- trimethylamine (MNXM1094294; chebi:58389), C3H10N, charge 1, SMILES C[NH+](C)C
- H2O (WATER; mnx:WATER), H2O, charge 0, SMILES [H]O[H]

The same reaction in each source database:
- MetaCyc: trimethylamine + 2 an oxidized TorC protein + H2O <= trimethylamine N-oxide + 2 a reduced TorC protein + 3 H+

Names: trimethylamine-N-oxide reductase
EC numbers: 1.7.2.3 (trimethylamine-N-oxide reductase)
Source identifiers: MetaCyc RXN-19618
MetaNetX MNXR164387
